A biochemical reaction

Equation
Methyl-2-alpha-L-fucopyranosyl-beta-D-galactoside + H2O <=> L-Fucose + Methyl beta-D-galactoside

Compounds
- H2O (C00001, H2O)
- L-Fucose (C01019, C6H12O5)
- Methyl beta-D-galactoside (C03619, C7H14O6)
- Methyl-2-alpha-L-fucopyranosyl-beta-D-galactoside (C04698, C13H24O10)

Substrate-product pairs
- L-Fucose / Methyl-2-alpha-L-fucopyranosyl-beta-D-galactoside (RC00049)
- Methyl beta-D-galactoside / Methyl-2-alpha-L-fucopyranosyl-beta-D-galactoside (RC00049)

This reaction is 2-alpha-L-fucopyranosyl-beta-D-galactoside fucohydrolase.
KEGG reaction R04270

Enzymes
- 1,2-alpha-L-fucosidase (EC 3.2.1.63)

Comment
- Same as: R06118

Cross-references
- RHEA: 10819
